Candidate Homo sapiens genes, from OCR of the figure and alias matching: FZD4, NMUR1, LPAR3, LGR6, MRGPRX3, MRGPRX4, GPR151, OXER1, GPRC6A, MRGPRX1, VN1R17P, GPR166P, GRM1, GRM2, GRM3, GRM4, GRM5, GRM6, GRM7, GRM8, CASR, GABBR1, GABBR2, GPR156, GPR158, GPR179, GPRC5A, GPRC5B, GPRC5C, GPRC5D, WDTC1, ADCY1, ADCY2, ADCY3, ADCY4, ADCY5, ADCY6, ADCY7, ADCY8, ADCY9, ADCY10, ATP8A2, CAMP

Caption: The structure, uptake, and mode of action of PT from Bordetella pertussis. Bordetella (B.) pertussis produces, amongst other virulence factors, the AB-type protein toxin pertussis toxin (PT). The AB5-holotoxin has one enzyme subunit (PTS1) and five binding subunits S2, S3, S4, and S5 (PTS2–5) which assemble in a 1:1:1:2:1 stoichiometry [14]. Uptake of PT into endosomes occurs after the binding of PT to sialic acid on cell surfaces and receptor-mediated endocytosis. After the retrograde transport of PT to the endoplasmic reticulum (ER), it gets disassembled. Then, PTS1 is transported by the ER-associated degradation pathway (ERAD) into the cytosol, where PTS1 ADP-ribosylates its substrate, inhibitory G-proteins (Gαi) of G-protein-coupled receptors (GPCR), while NAD+ serves as a co-substrate. Consequently, Gαi is no longer able to downregulate the adenylate cyclase (AC) activity, causing the enhanced production of intracellular cAMP. Finally, the downstream signaling cascade is altered, and the typical clinical symptoms develop. (adenosine triphosphate (ATP), adenosine diphosphate (ADP), cyclic adenosine monophosphate (AMP) (cAMP), guanosine diphosphate (GDP)) [11,14,30,31,32,33]. (Created in BioRender. Lietz, S. (2026) https://BioRender.com/3th6gu2)
Paper: The Battle Against Pertussis: Discovery of Endogenous Human Proteins and Peptides as Toxin-Inhibitors. Stefanie Lietz, et al. Toxins (Basel). 2026 May;18(5). PMC13211733, F2
Pathway figure: Structure, uptake, and mode of action of PT from Bordetella pertussis
